Pathway or functional system: Cobalamine/B12 biosynthesis
Species: Bacteria and Archaea
Database: COG database 2024

Orthologous groups:
- CysG: Uroporphyrinogen-III methylase (siroheme synthase) (COG0007; category coenzyme transport and metabolism; PDB 1PJQ)
- HisC: Histidinol-phosphate/aromatic aminotransferase or cobyric acid decarboxylase (COG0079; category amino acid transport and metabolism; PDB 4R2N)
- CobS: Cobalamin synthase CobS (adenosylcobinamide-GDP ribazoletransferase) (COG0368; category coenzyme transport and metabolism; PMID 31481610)
- CobJ: Precorrin-3B methylase (COG1010; category coenzyme transport and metabolism; PDB 2ZVB)
- CbiB: Cobalamin biosynthesis protein CobD/CbiB (COG1270; category coenzyme transport and metabolism)
- CobN: Cobalamin biosynthesis protein CobN, Mg-chelatase (COG1429; category coenzyme transport and metabolism; PDB 4ZHJ)
- CobQ: Cobyric acid synthase (COG1492; category coenzyme transport and metabolism)
- CobB: Cobyrinic acid a,c-diamide synthase (COG1797; category coenzyme transport and metabolism)
- CbiD: Cobalt-precorrin-5B methyltransferase (COG1903; category coenzyme transport and metabolism; PDB 1SR8)
- CyaY: Fe-S cluster assembly protein CyaY, frataxin homolog (COG1965; category inorganic ion transport and metabolism; PDB 1EKG)
- CobT: NaMN:DMB phosphoribosyltransferase (COG2038; category coenzyme transport and metabolism; PDB 1D0S)
- CbiG: Cobalt-precorrin 5A hydrolase (COG2073; category coenzyme transport and metabolism; PMID 16866557; PDB 3EEQ)
- CobH: Precorrin-8X methylmutase CbiC/CobH (COG2082; category coenzyme transport and metabolism; PDB 1F2V)
- CobU: Adenosyl cobinamide kinase/adenosyl cobinamide phosphate guanylyltransferase (COG2087; category coenzyme transport and metabolism; PDB 1C9K)
- PduO: Cob(II)alamin adenosyltransferase (COG2096; category coenzyme transport and metabolism; PDB 1NOG)
- CobK: Precorrin-6x reductase (COG2099; category coenzyme transport and metabolism; PDB 4X7G)
- BtuR: ATP:corrinoid adenosyltransferase (COG2109; category coenzyme transport and metabolism; PDB 4HUT)
- SirB: Sirohydrochlorin ferrochelatase (COG2138; category coenzyme transport and metabolism; PDB 1TJN)
- CbiE: Precorrin-6Y C5,15-methylase subunit CbiE (COG2241; category coenzyme transport and metabolism; PMID 12429089)
- CbiT: Precorrin-6Y C5,15-methylase subunit CbiT (COG2242; category coenzyme transport and metabolism; PMID 12429089, 23688113; PDB 1F38)
- CobF: Precorrin-2 methylase (COG2243; category coenzyme transport and metabolism; PDB 2QBU)
- CobY: GTP:adenosylcobinamide-phosphate guanylyltransferase (COG2266; category coenzyme transport and metabolism; PMID 26513744; PDB 2MZB)
- CobM: Precorrin-4 methylase (COG2875; category coenzyme transport and metabolism; PDB 4E16)
- CobT2: Cobalamin biosynthesis cobaltochelatase CobT subunit (COG4547; category coenzyme transport and metabolism)
- CbiK: Cobalamin biosynthesis protein CbiK, Co2+ chelatase (COG4822; category coenzyme transport and metabolism; PDB 1QGO)
